Possible Homo sapiens genes, matched automatically to the figure's text: CER1, SOST, BAMBI, RYK, INVS, SKP1, RHOA, APC

Caption: KEGG pathway analysis shows the Wnt signaling pathway and the target genes affected by under- and over-presented miRNAs in cloned relative to IVF embryos.
Paper: Global MicroRNA Expression Profiling of Buffalo (Bubalus bubalis) Embryos at Different Developmental Stages Produced by Somatic Cell Nuclear Transfer and In-Vitro Fertilization Using RNA Sequencing. Pallavi Goel, et al. Genes (Basel). 2022 Mar;13(3):453. PMC8952793, F8
Pathway figure: Global MicroRNA Expression Profiling of Buffalo (Bubalus bubalis) Embryos at Different Developmental Stages Produced by Somatic Cell Nuclear Transfer and In-Vitro Fertilization Using RNA Sequencing
